Automatic matches of the figure's words to Homo sapiens gene names (unchecked): TLR2, TAB2, IRAK4, TIRAP, MAL, CD14, MYD88, TRAF6, IRAK2, IRAK1, TAB1, TAB3, CS, TLR4, CAT, CD80, CD69, ICAM1, CD86, CD40, CD83

Caption: HSP60 and HSP70/TLR signalling pathway involved in the activation of the inflammatory response
Paper: A prospective observational cohort study to identify inflammatory biomarkers for the diagnosis and prognosis of patients with sepsis. Valentino D’Onofrio, et al. J Intensive Care. 2022;10:13. PMC8905560, F4
Pathway figure: Prospective observational cohort study to identify inflammatory biomarkers for the diagnosis and prognosis of patients with sepsis
